5-alk(en)ylresorcinols biosynthetic gene cluster (FunBGCs FBGC00508)

Organism: Shiraia sp. slf14
Core enzymes: T3PKS

Genes, in cluster order
- Ssars (AXB87495.1; 425 aa, +): type III polyketide synthase SsARS

References: PMID 30353466, doi:10.1007/s12275-018-8278-x